MNXR129985: reaction in the MetaNetX namespace

Reaction: SSKQ-N-(2,4-dinitrophenyl)ethylenediamine + 2-Aminobenzoyl-GLR = 2-Aminobenzoyl-GLRSSKQ-N-(2,4-dinitrophenyl)ethylenediamine + H2O
Not balanced or not checked.
Compounds:
- SSKQ-N-(2,4-dinitrophenyl)ethylenediamine (MNXM162280; sabiorkM:25604)
- 2-Aminobenzoyl-GLR (MNXM165729; sabiorkM:25720)
- 2-Aminobenzoyl-GLRSSKQ-N-(2,4-dinitrophenyl)ethylenediamine (MNXM165730; sabiorkM:25693)
- H2O (WATER; mnx:WATER), H2O, charge 0, SMILES [H]O[H]
EC numbers: 3.4.21

The same reaction in each source database:
- SABIO-RK 10727: H2O + 2-Aminobenzoyl-GLRSSKQ-N-(2,4-dinitrophenyl)ethylenediamine = SSKQ-N-(2,4-dinitrophenyl)ethylenediamine + 2-Aminobenzoyl-GLR
